Compound: 7-Hydroxyflavan
KEGG compound C09757

Properties:
  Formula: C15H14O2
  Exact mass: 226.0994
  Mol weight: 226.27

Classification:
  Lipids > PK  Polyketides > PK12 Flavonoids > PK1202 Flavans, Flavanols and Leucoanthocyanidins
  Phytochemical compounds > Flavonoids > Flavonoids > Flavans

Cross-references:
  CAS: 38481-95-7
  PubChem: 11945
  ChEBI: 2267
  LIPIDMAPS: LMPK12020227
  KNApSAcK: C00000971
  J-GLOBAL: J2.771.100F
